Candidate Homo sapiens genes, from OCR of the figure and alias matching: VWF, TF, CFH, CFI, MPO, ICAM1, VCAM1

Caption: Endothelial injury pathways in thrombotic microangiopathies. Extrinsic factors from haematopoietic stem cell transplantation (HSCT), such as graft versus host disease (GVHD), post-conditioning regimens and viruses can all damage endothelium, either directly, or via chemotaxis and activation of donor cytotoxic T lymphocytes and upregulation of pro-inflammatory mediators such as interleukin 1 (IL-1) and tumour necrosis factor alpha (TNF-α). Furthermore, activated endothelium itself promotes IL-1 and TNF-α, perpetuating the inflammation and damage. Endothelial injury exposes collagen and negative charges, which binds von Willebrand factor (vWF), and GPIa, which facilitates platelet activation through the platelet glycoprotein GP1b. Concomitantly, exposed tissue factor (TF) forms a complex with activated factor VIIa and activating factor Xa, leading to the formation of thrombin. This, in turn, facilitates the further activation and aggregation of platelets, which, with the help of fibrin, forms a thrombus, capable of occluding vessels. TF, in addition to the aforementioned cytokines TNF-α and IL-1, upregulate soluble adhesion molecules, such as E-selectin, vascular cellular adhesion molecule 1 (VCAM-1) and intercellular adhesion molecule 1 (ICAM-1) to promote leukocyte adhesion and further promote thrombus formation. Increased levels of thromboxane A2 (TxA2) and reduced levels of suppressed production of prostaglandin I2 (PG12) observed in TA-TMA, fail to suppress platelet aggregation precipitated by cytokine-induced endothelial activation. Neutrophil extracellular traps (NETs), capable of killing viruses and fungi, are proposed to be a fundamental component of TA-TMA, promoting endothelial damage and thrombus formation. Furthermore, complement factor Bb and properdin are deposited on NETs, with consequent activation of the alternative complement pathway. Factors intrinsic to the host by means of genetic variants that alter the alternative complement pathway, can result in the unrestricted formation of C3 convertase on the endothelial cell surface, converting C3 to C3a and C3b, and ultimately resulting in injury to the endothelium through formation of the membrane attack complex (MAC) []. The pathophysiology of TA-TMA is a dynamic, contemporaneous process that involves many converging pathways. Inevitably, it is likely that an admixture of extrinsic and intrinsic factors, with relative impact, controls the process and severity of TA-TMA
Paper: Thrombotic microangiopathy following haematopoietic stem cell transplant. Eleanor G. Seaby, et al. Pediatr Nephrol. 2018;33(9):1489-1500. PMC6061668, Fig. 1
Pathway figure: Endothelial injury pathways in thrombotic microangiopathies
